Curated chemical-gene interactions, Comparative Toxicogenomics Database
Organism: Cavia

The compound results in increased expression of mRNA:
- MUC2 (PMID 10702361)

Compound: Coal Ash (MeSH D060729)
